Kinetic measurements of one enzymatic reaction
Homo sapiens: glutaryl-CoA dehydrogenase (EC 1.3.8.6), GCDH (Q92947). Source: The Function of Arg-94 in the Oxidation and Decarboxylation of Glutaryl-CoA by Human Glutaryl-CoA Dehydrogenase (PMID 11024031).
  - forward direction; rate law Michaelis-Menten; recombinant; pH 7.6, 25 °C; concentration(Glutaryl-CoA) 0 to 2.5e-05 M, kcat 9 ± 0.4 s^-1, kcat/Km(Glutaryl-CoA) 3.5e+06 M^-1 s^-1, Km(Glutaryl-CoA) 2.6e-06 ± 4e-07 M, concentration(Acceptor) 0.0002 M
  - forward direction
Homo sapiens: glutaryl-CoA dehydrogenase (EC 1.3.8.6), GCDH (Q92947). Source: Alternate substrates of human glutaryl-CoA dehydrogenase: structure and reactivity of substrates, and identification of a novel 2-enoyl-CoA product (PMID 11802727).
  - forward direction; rate law Michaelis-Menten; recombinant; pH 8, 25 °C; Km(Glutaryl-CoA) 3.7e-06 ± 3e-07 M, kcat/Km(Glutaryl-CoA) 3.5e+06 M^-1 s^-1, kcat 12.8 ± 0.3 s^-1, concentration(Acceptor) 0.0002 M, concentration(Glutaryl-CoA) 0 to 3e-05 M

Reaction: Glutaryl-CoA + Acceptor <-> CO2 + Crotonoyl-CoA + Reduced acceptor (SABIO-RK)
Pathways: Benzoate degradation; Biosynthesis of secondary metabolites; Lysine degradation; Metabolic pathways; Microbial metabolism in diverse environments; Tryptophan metabolism
KEGG Reaction: R02488
MetaNetX Reaction: MNXR132680